pre-putrebactin (cpd23166) in ModelSEED biochemistry

formula C16H30N4O7, charge 0, mass 390.0; SMILES [NH3+]CCCCN(O)C(=O)CCC(=O)NCCCCN(O)C(=O)CCC(=O)[O-]; InChIKey MMTPETIUERTJQL-UHFFFAOYSA-N

MetaCyc CPD-11965

Formed in:
- ATP + 2 N-hydroxy-N-succinyl-putrescine <=> PPi + AMP + H+ + pre-putrebactin (rxn21308)
Consumed in:
- ATP + pre-putrebactin => PPi + AMP + H+ + putrebactin (rxn21309)